Relations of Homo sapiens APOC1 in Comparative Toxicogenomics Database, through Pathway Commons
Gene-to-gene relations here were derived automatically, often by joining two papers through a shared chemical. They need not mean that one gene acts on the other.

APOC1 has its expression controlled by INS [PMID 28628672]; PON1 [PMID 21673326].
APOC1 is affected by (-)-ephedrine [PMID 16324916]; 2,3,7,8-tetrachlorodibenzodioxine [PMID 11489354, 15703262, 16267337, 20106945, 21632981, 26238291]; 3-isobutyl-1-methyl-7H-xanthine [PMID 28628672]; 5-aza-2'-deoxycytidine [PMID 23300844]; Bisphenol B [PMID 34186270]; Copper [PMID 20875833]; Resveratrol [PMID 25888808]; Tanshinone I [PMID 15849732]; aflatoxin B1 [PMID 19770486, 20106945, 27153756]; belinostat [PMID 27188386]; benzo[a]pyrene [PMID 22228805, 22316170, 26001963, 26238291, 27901495, 32234424]; bisphenol A [PMID 30903817, 33621748, 34186270, 35999755]; bisphenol F [PMID 34186270]; butanal [PMID 26079696]; caffeine [PMID 16324916]; capsaicin [PMID 18533110]; cisplatin [PMID 23300844, 27392435]; copper(II) sulfate [PMID 19549813]; cyclosporin A [PMID 20106945]; dexamethasone [PMID 28628672]; diuron [PMID 35967413]; doxorubicin [PMID 29803840]; indometacin [PMID 28628672]; isotretinoin [PMID 20436886]; methylisothiazolinone [PMID 31629900].
APOC1 is affected by methylmercury chloride [PMID 23179753]; mifepristone [PMID 17584828, 25972201]; nickel atom [PMID 24768652]; paracetamol [PMID 29067470, 33387578]; perfluorononanoic acid [PMID 32588087]; perfluorooctanoic acid [PMID 26879310]; pioglitazone [PMID 16324916]; quercetin [PMID 21632981]; silicon dioxide [PMID 23806026]; sodium arsenite [PMID 29301061, 29361514, 37682722]; sunitinib [PMID 31533062]; urethane [PMID 28818685]; valproic acid [PMID 23179753, 25979313, 27188386, 28001369, 29154799]; vorinostat [PMID 27188386].